Summary of the regulatory pathway of ALR tubule scission
Scissors for autolysosome tubules. Yang Chen, et al. EMBO J. 2015 Sep 2;34(17):2217-2218. PMC4585459, F1
